Organism: Homo sapiens
Category: Metabolite Pathway / Drug Action

Proteins
Protein kinase C alpha type (PRKCA, P17252); Histamine H1 receptor (HRH1, P35367); Nitric oxide synthase, endothelial (NOS3, P29474); Voltage-dependent P/Q-type calcium channel subunit alpha-1A (CACNA1A, O00555); Voltage-dependent L-type calcium channel subunit beta-1 (CACNB1, Q02641); Voltage-dependent calcium channel subunit alpha-2/delta-2 (CACNA2D2, Q9NY47); Inositol 1,4,5-trisphosphate receptor type 1 (ITPR1, Q14643); Myosin light chain 3 (MYL3, P08590); Calmodulin-1 (CALM1, P0DP23); Myosin light chain kinase, smooth muscle (MYLK, Q15746); Phospholipase; Calmodulin

Genes in the diagram
GNAQ, PLCB1, PPP1CB

Compounds and other labels in the diagram
Activation; Calcium; Citrulline; diacylglycerol; FAD; Flavin Mononucleotide; Histamine; Hydrogen Ion; Inhibition; Inositol 1,4,5-trisphosphate; L-Arginine; Magnesium; Manganese; NADP; NADPH; Nitric oxide; Oxygen; Phosphatidylinositol 4,5-bisphosphate; Protein; Tetrahydrobiopterin; Water

Summary
Dimetotiazine is an H1-antihistamine. H1-antihistamines interfere with the agonist action of histamine at the H1 receptor and are administered to attenuate inflammatory process in order to treat conditions such as allergic rhinitis, allergic conjunctivitis, and urticaria. H1-antihistamines act on H1 receptors in T-cells to inhibit the immune response, in blood vessels to constrict dilated blood vessels, and in smooth muscles of lungs and intestines to relax those muscles. Allergies causes blood vessel dilation which causes swelling (edema) and fluid leakage. Dimetotiazine inhibits the H1 histamine receptor on blood vessel endothelial cells. This normally activates the Gq signalling cascade which activates phospholipase C which catalyzes the production of Inositol 1,4,5-trisphosphate (IP3) and Diacylglycerol (DAG). Because of the inhibition, IP3 doesn't activate the release of calcium from the sarcoplasmic reticulum, and DAG doesn't activate the release of calcium into the cytosol of the endothelial cell. This causes a low concentration of calcium in the cytosol, and it, therefore, cannot bind to calmodulin. Calcium bound calmodulin is required for the activation of the calmodulin-binding domain of nitric oxide synthase. The inhibition of nitric oxide synthesis prevents the activation of myosin light chain phosphatase. This causes an accumulation of myosin light chain-phosphate which causes the muscle to contract and the blood vessel to constrict, decreasing the swelling and fluid leakage from the blood vessels caused by allergens.

References
PMID 22035879, PMID 7913608, PMID 2174351, PMID 11752352, PMID 2890562, PMID 6701456, PMID 1678430, PMID 4074605, PMID 6449094, PMID 29126136, PMID 6385987, PMID 7925473, PMID 12508121, PMID 3417683, PMID 3357795, PMID 2789520, PMID 11118617

Pathway: Dimetotiazine H1-Antihistamine Blood Vessel Constriction Action Pathway (SMP0175045, PW176732)